Organism: Acidovorax ebreus (strain TPSY) (Diaphorobacter sp. (strain TPSY))

Sub-pathway: L-seryl-tRNA(Sec) from L-serine and tRNA(Sec)
Step 1 of 1: Serine--tRNA ligase, gene serS (Dtpsy_2772), UniProt B9MEG7, EC 6.1.1.11
  tRNA(Ser) + L-serine + ATP = L-seryl-tRNA(Ser) + AMP + diphosphate + H(+) [RHEA:12292]
  tRNA(Sec) + L-serine + ATP = L-seryl-tRNA(Sec) + AMP + diphosphate + H(+) [RHEA:42580]
  Location: Cytoplasm
  Function: Catalyzes the attachment of serine to tRNA(Ser). Is also able to aminoacylate tRNA(Sec) with serine, to form the misacylated tRNA L-seryl-tRNA(Sec), which will be further converted into selenocysteinyl-tRNA(Sec).
  Evidence for the pathway: by sequence model

Pathway: selenocysteinyl-tRNA(Sec) biosynthesis (aminoacyl-trna biosynthesis) in Acidovorax ebreus (strain TPSY) (Diaphorobacter sp. (strain TPSY)).
